Adenosine deaminase (gene ADA, UniProt P00813, HMDBP00664, locus 20q13.12); also called Adenosine aminohydrolase

Organism: Homo sapiens
Type: enzyme
EC: 3.5.4.4
Location: Cell membrane; Cytoplasm; Peripheral membrane protein; Extracellular side; Cell junction; Cytoplasmic vesicle lumen
General function: Involved in deaminase activity
Specific function: Catalyzes the hydrolytic deamination of adenosine and 2-deoxyadenosine. Plays an important role in purine metabolism and in adenosine homeostasis. Modulates signaling by extracellular adenosine, and so contributes indirectly to cellular signaling events. Acts as a positive regulator of T-cell coactivation, by binding DPP4. Its interaction with DPP4 regulates lymphocyte-epithelial cell adhesion.
Domains: A_deaminase (PF00962)

Reactions:
reaction R01560 (experimental data)
reaction R02556 (experimental data)

Pathways:
Adenine phosphoribosyltransferase deficiency (APRT) (SMP00535); Adenosine Deaminase Deficiency (SMP00144); Adenylosuccinate Lyase Deficiency (SMP00167); AICA-Ribosiduria (SMP00168); Azathioprine Action Pathway (SMP00427); Gout or Kelley-Seegmiller Syndrome (SMP00365); Lesch-Nyhan Syndrome (LNS) (SMP00364); Mercaptopurine Action Pathway (SMP00428); Mitochondrial DNA depletion syndrome (SMP00536); Molybdenum Cofactor Deficiency (SMP00203); Myoadenylate deaminase deficiency (SMP00537); Primary immunodeficiency (map05340); Purine metabolism (map00230); Purine metabolism (map00230); Purine Nucleoside Phosphorylase Deficiency (SMP00210); Thioguanine Action Pathway (SMP00430); Xanthine Dehydrogenase Deficiency (Xanthinuria) (SMP00220); Xanthinuria type I (SMP00512); Xanthinuria type II (SMP00513)

Associated metabolites:
Adenosine (PMID 9523470); Inosine; Deoxyadenosine; Deoxyinosine; Theophylline (PMID 15467230, 10718633, 9203166); Ammonia; Water; Vidarabine (PMID 6980706, 2538128, 3339608); Pentostatin (PMID 11752352, 2433905, 17309302, 10887639); Edetic Acid (PMID 7740980); Dipyridamole (PMID 11752352); Nelarabine (PMID 18035189, 19825456, 20616909, 18516261, 18586926, 16485343); Nebularine (PMID 17139284, 17016423, 10592235)

Gene Ontology:
Biological process: negative regulation of inflammatory response; liver development; cell adhesion; adenosine catabolic process; aging; dATP catabolic process; deoxyadenosine catabolic process; embryonic digestive tract development; germinal center B cell differentiation; histamine secretion; hypoxanthine salvage; inosine biosynthetic process; lung alveolus development; negative regulation of adenosine receptor signaling pathway; negative regulation of circadian sleep/wake cycle, non-REM sleep; negative regulation of leukocyte migration; negative regulation of mature B cell apoptotic process; negative regulation of mucus secretion; negative regulation of penile erection; negative regulation of thymocyte apoptotic process; Peyer's patch development; placenta development; positive regulation of alpha-beta T cell differentiation; positive regulation of B cell proliferation; positive regulation of calcium-mediated signaling; positive regulation of germinal center formation; positive regulation of heart rate; positive regulation of smooth muscle contraction; positive regulation of T cell differentiation in thymus; positive regulation of T cell receptor signaling pathway; purine nucleotide salvage; purine ribonucleoside monophosphate biosynthetic process; regulation of cell-cell adhesion mediated by integrin; response to hydrogen peroxide; response to hypoxia; response to morphine; T cell activation; trophectodermal cell differentiation; xanthine biosynthetic process
Cellular component: cytosol; lysosome; extracellular space; cell junction; neuronal cell body; cytoplasmic membrane-bounded vesicle lumen; dendrite cytoplasm; external side of plasma membrane
Function: catalytic activity; hydrolase activity; hydrolase activity, acting on carbon-nitrogen (but not peptide) bonds; hydrolase activity, acting on carbon-nitrogen (but not peptide) bonds, in cyclic amidines; deaminase activity; adenosine deaminase activity
Molecular function: metal ion binding; zinc ion binding; adenosine deaminase activity; purine nucleoside binding
Process: metabolic process; nitrogen compound metabolic process; cellular nitrogen compound metabolic process; nucleobase, nucleoside, nucleotide and nucleic acid metabolic process; nucleobase, nucleoside and nucleotide metabolic process; nucleoside phosphate metabolic process; nucleotide metabolic process; purine nucleotide metabolic process; purine nucleotide biosynthetic process; purine nucleoside monophosphate biosynthetic process; purine ribonucleoside monophosphate biosynthetic process

References:
PMID 15489334, PMID 19608861, PMID 18772397, PMID 11780052, PMID 6090454, PMID 6546794, PMID 3839456, PMID 3028473, PMID 6688808, PMID 8101391, PMID 7907293, PMID 10951221, PMID 11772392, PMID 14691230, PMID 8031011, PMID 6208479, PMID 3839802, PMID 3182793, PMID 2783588, PMID 1284479, PMID 8227344, PMID 8299233, PMID 8589684, PMID 7599635, PMID 9225964, PMID 10200056, PMID 16221767